References for The G-Protein αβγ Complex (GPC) Family (TC 8.A.92)

Callaghan, B., S.D. Koh, and K.D. Keef. (2004). Muscarinic M2 receptor stimulation of Cav1.2b requires phosphatidylinositol 3-kinase, protein kinase C, and c-Src. Circ Res 94: 626-633.
Currie, K.P. (2010). G protein modulation of CaV2 voltage-gated calcium channels. Channels (Austin) 4: 497-509.
Díaz Añel, A.M. (2007). Phospholipase C beta3 is a key component in the Gbetagamma/PKCeta/PKD-mediated regulation of trans-Golgi network to plasma membrane transport. Biochem. J. 406: 157-165.
Eaton, A.F., E.C. Danielson, D. Capen, M. Merkulova, and D. Brown. (2024). Dmxl1 Is an Essential Mammalian Gene that Is Required for V-ATPase Assembly and Function In Vivo. Function (Oxf) 5:.
Guardia, C.M., A. Jain, R. Mattera, A. Friefeld, Y. Li, and J.S. Bonifacino. (2021). RUSC2 and WDR47 oppositely regulate kinesin-1-dependent distribution of ATG9A to the cell periphery. Mol. Biol. Cell 32: ar25.
Harashima, T. and J. Heitman. (2005). Galpha subunit Gpa2 recruits kelch repeat subunits that inhibit receptor-G protein coupling during cAMP-induced dimorphic transitions in Saccharomyces cerevisiae. Mol. Biol. Cell 16: 4557-4571.
Hilger, D., K.K. Kumar, H. Hu, M.F. Pedersen, E.S. O''Brien, L. Giehm, C. Jennings, G. Eskici, A. Inoue, M. Lerch, J.M. Mathiesen, G. Skiniotis, and B.K. Kobilka. (2020). Structural insights into differences in G protein activation by family A and family B GPCRs. Science 369:.
Hill, J.J. and E.G. Peralta. (2001). Inhibition of a Gi-activated potassium channel (GIRK1/4) by the Gq-coupled m1 muscarinic acetylcholine receptor. J. Biol. Chem. 276: 5505-5510.
Hu, Y., M.A. Benedict, L. Ding, and G. Núñez. (1999). Role of cytochrome c and dATP/ATP hydrolysis in Apaf-1-mediated caspase-9 activation and apoptosis. EMBO. J. 18: 3586-3595.
Ikebuchi, Y., T. Takada, K. Ito, T. Yoshikado, N. Anzai, Y. Kanai, and H. Suzuki. (2009). Receptor for activated C-kinase 1 regulates the cellular localization and function of ABCB4. Hepatol Res 39: 1091-1107.
Jara, O., J. Maripillán, F. Momboisse, A.M. Cárdenas, I.E. García, and A.D. Martínez. (2024). Differential Regulation of Hemichannels and Gap Junction Channels by RhoA GTPase and Actin Cytoskeleton: A Comparative Analysis of Cx43 and Cx26. Int J Mol Sci 25:.
Jaskolka, M.C., S.R. Winkley, and P.M. Kane. (2021). RAVE and Rabconnectin-3 Complexes as Signal Dependent Regulators of Organelle Acidification. Front Cell Dev Biol 9: 698190.
Key, J., A.K. Mueller, S. Gispert, L. Matschke, I. Wittig, O. Corti, C. Münch, N. Decher, and G. Auburger. (2019). Ubiquitylome profiling of Parkin-null brain reveals dysregulation of calcium homeostasis factors ATP1A2, Hippocalcin and GNA11, reflected by altered firing of noradrenergic neurons. Neurobiol Dis 127: 114-130.
Lei, Q., M.B. Jones, E.M. Talley, J.C. Garrison, and D.A. Bayliss. (2003). Molecular mechanisms mediating inhibition of G protein-coupled inwardly-rectifying K+ channels. Mol. Cells 15: 1-9.
Li, S., Y. Li, B.R. Rushing, S.E. Harris, S.L. McRitchie, D. Dominguez, S.J. Sumner, and H.G. Dohlman. (2022). Multi-Omics Analysis of Multiple Glucose-Sensing Receptor Systems in Yeast. Biomolecules 12:.
McDavid, S. and K.P. Currie. (2006). G-proteins modulate cumulative inactivation of N-type (Cav2.2) calcium channels. J. Neurosci. 26: 13373-13383.
Mudgil, Y., J.F. Uhrig, J. Zhou, B. Temple, K. Jiang, and A.M. Jones. (2009). Arabidopsis N-MYC DOWNREGULATED-LIKE1, a positive regulator of auxin transport in a G protein-mediated pathway. Plant Cell 21: 3591-3609.
Myeong, J., M. Kwak, J.P. Jeon, C. Hong, J.H. Jeon, and I. So. (2015). Close spatio-association of the transient receptor potential canonical 4 (TRPC4) channel with Gαi in TRPC4 activation process. Am. J. Physiol. Cell Physiol. 308: C879-889.
Ogawa, T., K. Shiga, S. Hashimoto, T. Kobayashi, A. Horii, and T. Furukawa. (2003). APAF-1-ALT, a novel alternative splicing form of APAF-1, potentially causes impeded ability of undergoing DNA damage-induced apoptosis in the LNCaP human prostate cancer cell line. Biochem. Biophys. Res. Commun. 306: 537-543.
Stirling, L., M.R. Williams, and A.D. Morielli. (2009). Dual roles for RHOA/RHO-kinase in the regulated trafficking of a voltage-sensitive potassium channel. Mol. Biol. Cell 20: 2991-3002.
Versele, M., J.H. de Winde, and J.M. Thevelein. (1999). A novel regulator of G protein signalling in yeast, Rgs2, downregulates glucose-activation of the cAMP pathway through direct inhibition of Gpa2. EMBO. J. 18: 5577-5591.
Wang, W., Y. Li, L. Wang, X. Chen, T. Lan, C. Wang, S. Chen, and S. Yu. (2024). FBXL20 promotes synaptic impairment in depression disorder via degrading vesicle-associated proteins. J Affect Disord 349: 132-144. [Epub: Ahead of Print]
Wei, J., R.K. Mialki, S. Dong, A. Khoo, R.K. Mallampalli, Y. Zhao, and J. Zhao. (2013). A new mechanism of RhoA ubiquitination and degradation: roles of SCF(FBXL19) E3 ligase and Erk2. Biochim. Biophys. Acta. 1833: 2757-2764.
Yevenes, G.E., G. Moraga-Cid, L. Guzmán, S. Haeger, L. Oliveira, J. Olate, G. Schmalzing, and L.G. Aguayo. (2006). Molecular determinants for G protein betagamma modulation of ionotropic glycine receptors. J. Biol. Chem. 281: 39300-39307.
Zamponi, G.W. and K.P. Currie. (2013). Regulation of Ca(V)2 calcium channels by G protein coupled receptors. Biochim. Biophys. Acta. 1828: 1629-1643.
Zheng, H., L. Ma, R. Gui, X. Lin, X. Ke, X. Jian, C. Ye, and Q. Chen. (2022). G Protein Subunit β1 Facilitates Influenza A Virus Replication by Promoting the Nuclear Import of PB2. J. Virol. 96: e0049422.